MNXR180653: 5-Formyltetrahydrofolate uptake carrier, plasma membrane

Reaction: PMF [side 1] + (6S)-5-formyl-5,6,7,8-tetrahydrofolate [side 1] = PMF [side 2] + (6S)-5-formyl-5,6,7,8-tetrahydrofolate [side 2]
Mass and charge balanced. Transport between compartments.

The same reaction in each source database:
- BiGG 5FTHFt (5-Formyltetrahydrofolate uptake carrier, plasma membrane): 5-Formyltetrahydrofolate [cytosol] + H+ [cytosol] = H+ [extracellular] + 5-Formyltetrahydrofolate [extracellular]
- BiGG 5FTHFtm (5-Formyltetrahydrofolate uptake carrier, mitochondria): 5-Formyltetrahydrofolate [mitochondrion] + H+ [mitochondrion] = 5-Formyltetrahydrofolate [cytosol] + H+ [cytosol]
- ModelSEED rxn34420 (5-Formyltetrahydrofolate uptake carrier, plasma membrane; 5-Formyltetrahydrofolate uptake carrier; R_5FTHFt): H+ [outside] + 5-Formyltetrahydrofolate [outside] = H+ [inside] + 5-Formyltetrahydrofolate [inside]
- ModelSEED rxn34478 (5-Formyltetrahydrofolate uptake carrier, mitochondria; 5-Formyltetrahydrofolate uptake carrier; R_5FTHFtm): H+ [inside] + 5-Formyltetrahydrofolate [inside] = H+ [outside] + 5-Formyltetrahydrofolate [outside]
